Pathway: sucrose biosynthesis
Organism: Citrus unshiu (Satsuma mandarin) (Citrus nobilis var. unshiu)

Class: Glycan biosynthesis

Sub-pathway: sucrose from D-fructose 6-phosphate and UDP-alpha-D-glucose
Step 1 of 2: Probable sucrose-phosphate synthase 1, gene SPS1, UniProt O22060, EC 2.4.1.14
  beta-D-fructose 6-phosphate + UDP-alpha-D-glucose = sucrose 6(F)-phosphate + UDP + H(+) [RHEA:22172]
  Regulation: Activity is regulated by phosphorylation and moderated by concentration of metabolites and light.
  Function: Plays a role in photosynthetic sucrose synthesis by catalyzing the rate-limiting step of sucrose biosynthesis from UDP-glucose and fructose- 6-phosphate. Involved in the regulation of carbon partitioning in the leaves of plants. May regulate the synthesis of sucrose and therefore play a major role as a limiting factor in the export of photoassimilates out of the leaf. Plays a role for sucrose availability that is essential for plant growth and fiber elongation (By similarity).
